EC 2.5.1.117: homogentisate solanesyltransferase (BRENDA)
Reaction: all-trans-nonaprenyl diphosphate + homogentisate = diphosphate + 2-methyl-6-all-trans-nonaprenylbenzene-1,4-diol + CO2
Class: Transferases > Transferring alkyl or aryl groups, other than methyl groups > Transferring alkyl or aryl groups, other than methyl groups (only sub-subclass identified to date)
Synonyms: At3g11945, At3g11950, AtHST, CrHST, homogentisate prenyltransferase, Hpt2, HST, PDS2, VTE2
KEGG pathways: Biosynthesis of secondary metabolites; Ubiquinone and other terpenoid-quinone biosynthesis
MetaCyc pathways: plastoquinol-9 biosynthesis I

Protein in Arabidopsis thaliana: At3g11950 (Q9SF04) [Sadre 2006, Tian 2007]; HST (Q1ACB3) [Sadre 2010, Liu 2016, Shino 2018, Shino 2019]; HST (F4J8K0) [Chao 2014]
Natural substrates and products in Arabidopsis thaliana: all-trans-nonaprenyl diphosphate + homogentisate -> diphosphate + 2-methyl-6-all-trans-nonaprenylbenzene-1,4-diol + CO2 (the enzyme is involved in biosynthesis pathway of plastoquinol-9) [Sadre 2006]; solanesyl diphosphate + homogentisate -> diphosphate + 2-methyl-6-solanesyl-1,4-benzoquinol + CO2 [Liu 2016, Shino 2018, Shino 2019]
Substrates and products in Arabidopsis thaliana: all-trans-nonaprenyl diphosphate + homogentisate -> diphosphate + 2-methyl-6-all-trans-nonaprenylbenzene-1,4-diol + CO2 (highest activities with solanesyl diphosphate, hardly active with phytyl diphosphat; product: 2-methyl-6-all-trans-nonaprenylbenzene-1,4-diol i.e. 2-methyl-6-solanesylbenzene-1,4-diol) [Sadre 2006]; farnesyl diphosphate + homogentisate -> diphosphate + (3-(2E,6E)-farnesyl-2,5-dihydroxyphenyl)acetate (product: no decarboxylation of product, 95% of the total prenylated reaction products formed are carboxylic acids) [Sadre 2010]; geranyl diphosphate + homogentisate -> diphosphate + (3-geranyl-2,5-dihydroxyphenyl)acetate (product: no decarboxylation of product, 95% of the total prenylated reaction products formed are carboxylic acids) [Sadre 2010]; geranylgeranyl diphosphate + homogentisate -> diphosphate + (3-geranylgeranyl-2,5-dihydroxyphenyl)acetate (product: no decarboxylation of product, 95% of the total prenylated reaction products formed are carboxylic acids) [Sadre 2010]; enzyme uses not only solanesyl diphosphate but also short chain prenyl diphosphates of 10-20 carbon atoms as prenyl donors. With these donors, prenyl transfer is largely decoupled from decarboxylation, and thus the major products are 6-prenyl-1,4-benzoquinol-2-methylcarboxylates rather than 2-methyl-6-prenyl-1,4-benzoquinols. The 6-prenyl-1,4-benzoquinol-2-methylcarboxylates are not substrates for homogentisate prenyl transferase-catalyzed decarboxylation, and the enzyme kinetics associated with forming these products appears quite distinct from those for 2-methyl-6-prenyl-1,4-benzoquinol formation. A model for mechanism is as follows: prenyl diphosphate binds to homogentisate prenyl transferase to form at least two alternative complexes that go on to react differently with homogentisate and prenylate it either with or without it first being decarboxylated. It is supposed that solanesyl diphosphate binds tightly and preferentially in the mode that compels prenylation with decarboxylation [Sadre 2010]; solanesyl diphosphate + homogentisate -> diphosphate + 2-methyl-6-all-trans-nonaprenylbenzene-1,4-diol + CO2 [Sadre 2010, Tian 2007]; no substrate: phythyl diphosphate [Tian 2007]; farnesyl diphosphate + homogentisate -> diphosphate + (3-(2E,6E)-farnesyl-2,5-dihydroxyphenyl)acetate [Shino 2018, Shino 2019]
Metals and ions in Arabidopsis thaliana: Mg2+ (required) [Sadre 2006]; Mg2+ (20 mM used in assay conditions) [Shino 2018, Shino 2019]
Inhibitors (-) in Arabidopsis thaliana: haloxydine (almost complete inhibition at 0.5 mM. Haloxydine inhibition is uncompetitive with respect to farnsyl diphosphate and either mixed or competitive with respect to homogentisate) [Sadre 2010]; 3-(2-bromo-6-cyclopropylphenoxy)-6-chloropyridazin-4-ol [Shino 2018]; 3-chloro-6-(2-cyclopropyl-6-methylphenoxy)pyridazine [Shino 2018]; 5-chloro-2-(2,6-dimethylphenoxy)pyridin-3-ol [Shino 2018]; 6-chloro-3-(2-cyclopropyl-3-methylphenoxy)pyridazin-4-ol [Shino 2018]; 6-chloro-3-(2-cyclopropyl-4,6-dimethylphenoxy)pyridazin-4-ol [Shino 2018]; 6-chloro-3-(2-cyclopropyl-5-methylphenoxy)pyridazin-4-ol [Shino 2018]; 6-chloro-3-(2-cyclopropyl-6-ethylphenoxy)pyridazin-4-ol [Shino 2018]; 6-chloro-3-(2-cyclopropyl-6-methoxyphenoxy)pyridazin-4-ol [Shino 2018]; 6-chloro-3-(2-cyclopropylphenoxy)pyridazin-4-ol [Shino 2018]; 6-chloro-3-(6-cyclopropyl-3-hydroxy-2-methylphenoxy)pyridazin-4-ol [Shino 2018]; cyclopyrimorate (weak inhibition) [Shino 2018]; des-morpholinocarbonyl cyclopyrimorate (99% inhibition at 0.2 mM) [Shino 2018]; haloxydine [Shino 2018]; not inhibited by mesotrione and norflurazon even at the concentration as high as 1 mM [Shino 2018]; cyclopyrimorate (competitive inhibitor with respect to homogentisate and mixed non-competitive inhibitor with respect to farnesyl diphosphate) [Shino 2019]
Ki in Arabidopsis thaliana: 0.0056 mM for cyclopyrimorate (with respect to homogentisate, at pH 8.0 and 32°C) [Shino 2019]; 0.0064 mM for cyclopyrimorate (with respect to farnesyl diphosphate, at pH 8.0 and 32°C) [Shino 2019]
IC50 in Arabidopsis thaliana: 0.00165 mM for 6-chloro-3-(2-cyclopropyl-4,6-dimethylphenoxy)pyridazin-4-ol (at pH 8.5 and 28°C) [Shino 2018]; 0.00239 mM for 6-chloro-3-(2-cyclopropyl-6-ethylphenoxy)pyridazin-4-ol (at pH 8.5 and 28°C) [Shino 2018]; 0.00265 mM for 6-chloro-3-(2-cyclopropyl-5-methylphenoxy)pyridazin-4-ol (at pH 8.5 and 28°C) [Shino 2018]; 0.00385 mM for 3-(2-bromo-6-cyclopropylphenoxy)-6-chloropyridazin-4-ol (at pH 8.5 and 28°C) [Shino 2018]; 0.00393 mM for des-morpholinocarbonyl cyclopyrimorate (at pH 8.5 and 28°C) [Shino 2018]; 0.00919 mM for haloxydine (at pH 8.5 and 28°C) [Shino 2018]; 0.0193 mM for 6-chloro-3-(2-cyclopropyl-3-methylphenoxy)pyridazin-4-ol (at pH 8.5 and 28°C) [Shino 2018]; 0.0213 mM for 6-chloro-3-(2-cyclopropylphenoxy)pyridazin-4-ol (at pH 8.5 and 28°C) [Shino 2018]; 0.0245 mM for 6-chloro-3-(2-cyclopropyl-6-methoxyphenoxy)pyridazin-4-ol (at pH 8.5 and 28°C) [Shino 2018]; 0.157 mM for 6-chloro-3-(6-cyclopropyl-3-hydroxy-2-methylphenoxy)pyridazin-4-ol (at pH 8.5 and 28°C) [Shino 2018]; 0.258 mM for 3-chloro-6-(2-cyclopropyl-6-methylphenoxy)pyridazine (at pH 8.5 and 28°C) [Shino 2018]; 0.463 mM for 5-chloro-2-(2,6-dimethylphenoxy)pyridin-3-ol (at pH 8.5 and 28°C) [Shino 2018]; 0.561 mM for cyclopyrimorate (at pH 8.5 and 28°C) [Shino 2018]
KM in Arabidopsis thaliana: 0.0306 mM for farnesyl diphosphate (at pH 8.0 and 32°C) [Shino 2019]; 0.1342 mM for homogentisate (at pH 8.0 and 32°C) [Shino 2019]
Function in Arabidopsis thaliana: physiological function (the enzyme is involved in biosynthesis pathway of plastoquinol-9. Overexpression of At3g11950 in Arabidopsis thaliana, however, suggests that the solanesyltransferase can affect tocopherol biosynthesis as well) [Sadre 2006]; physiological function (a pds2 mutant due to an in-frame 6 bp deletion in the gene is deficient in tocopherol and plastoquinone accumulation, and the biochemical phenotype of this mutant cannot be reversed by externally applied homogentisate) [Tian 2007]; physiological function (a T-DNA insertion mutant of the HST gene displays albino and dwarf phenotypes. The mutant also has some developmental defects, including trichome development and stomata closure defects. Chloroplast development is arrested and chlorophyll is almost absent. Exogenous gibberellin can partially rescue the dwarf phenotype and the root development defects and exogenous abscisic acid can rescue the stomata closure defects. An early flowering phenotype is found in the mutants) [Chao 2014]; metabolism (the enzyme is involved in plastoquinone 9 biosynthesis) [Liu 2016]
Localisation in Arabidopsis thaliana: chloroplast (chloroplast envelope) [Tian 2007]; chloroplast [Liu 2016]
Source tissue in Arabidopsis thaliana: leaf [Shino 2018, Shino 2019]
pH optimum in Arabidopsis thaliana: 8.5 (assay at) [Sadre 2006]
Temperature optimum in Arabidopsis thaliana: 28 °C (assay at) [Sadre 2006]
Cloning in Arabidopsis thaliana: expression in Escherichia coli [Sadre 2006]; expressed in Escherichia coli BL21-AI cells [Shino 2018]
Names used in Arabidopsis thaliana: At3g11950 [Sadre 2006, Tian 2007]; AtHST [Sadre 2006]; At3g11945 [Sadre 2010]; Hpt2 [Sadre 2010]; PDS2 [Tian 2007]; homogentisate prenyltransferase [Chao 2014]; HST [Chao 2014, Liu 2016, Shino 2018, Shino 2019]

Protein in Chlamydomonas reinhardtii: HST (A1JHN0) [Sadre 2006, Sadre 2010, Liu 2016]
Natural substrates and products in Chlamydomonas reinhardtii: all-trans-nonaprenyl diphosphate + homogentisate -> diphosphate + 2-methyl-6-all-trans-nonaprenylbenzene-1,4-diol + CO2 (the enzyme is involved in biosynthesis pathway of plastoquinol-9) [Sadre 2006]; solanesyl diphosphate + homogentisate -> diphosphate + 2-methyl-6-solanesyl-1,4-benzoquinol + CO2 [Liu 2016]
Substrates and products in Chlamydomonas reinhardtii: all-trans-nonaprenyl diphosphate + homogentisate -> diphosphate + 2-methyl-6-all-trans-nonaprenylbenzene-1,4-diol + CO2 (highest activity with solanesyl diphosphate, hardly active with phytyl diphosphat; product: 2-methyl-6-all-trans-nonaprenylbenzene-1,4-diol i.e. 2-methyl-6-solanesylbenzene-1,4-diol) [Sadre 2006]; (2E,6E)-farnesyl diphosphate + homogentisate -> diphosphate + (3-(2E,6E)-farnesyl-2,5-dihydroxyphenyl)acetate (product: no decarboxylation of product, 95% of the total prenylated reaction products formed are carboxylic acids) [Sadre 2010]; geranyl diphosphate + homogentisate -> diphosphate + (3-geranyl-2,5-dihydroxyphenyl)acetate (product: no decarboxylation of product, 95% of the total prenylated reaction products formed are carboxylic acids) [Sadre 2010]; geranylgeranyl diphosphate + homogentisate -> diphosphate + (3-geranylgeranyl-2,5-dihydroxyphenyl)acetate (product: no decarboxylation of product, 95% of the total prenylated reaction products formed are carboxylic acids) [Sadre 2010]; enzyme uses not only solanesyl diphosphate but also short chain prenyl diphosphates of 10-20 carbon atoms as prenyl donors. With these donors, prenyl transfer is largely decoupled from decarboxylation, and thus the major products are 6-prenyl-1,4-benzoquinol-2-methylcarboxylates rather than 2-methyl-6-prenyl-1,4-benzoquinols. The 6-prenyl-1,4-benzoquinol-2-methylcarboxylates are not substrates for homogentisate prenyl transferase-catalyzed decarboxylation, and the enzyme kinetics associated with forming these products appears quite distinct from those for 2-methyl-6-prenyl-1,4-benzoquinol formation. A model for mechanism is as follows: prenyl diphosphate binds to homogentisate prenyl transferase to form at least two alternative complexes that go on to react differently with homogentisate and prenylate it either with or without it first being decarboxylated. It is supposed that solanesyl diphosphate binds tightly and preferentially in the mode that compels prenylation with decarboxylation [Sadre 2010]; solanesyl diphosphate + homogentisate -> diphosphate + 2-methyl-6-all-trans-nonaprenylbenzene-1,4-diol + CO2 [Sadre 2010]
Metals and ions in Chlamydomonas reinhardtii: Mg2+ (required) [Sadre 2006]
Inhibitors (-) in Chlamydomonas reinhardtii: haloxydine (almost complete inhibition at 0.5 mM. Haloxydine inhibition is uncompetitive with respect to farnsyl diphosphate and either mixed or competitive with respect to homogentisate) [Sadre 2010]; [2-((R)-1-phenyl-ethylamino)-1-phosphono-ethyl]-phosphonic acid (structural analogue and inhibitory mimic of farnesyl diphosphate) [Sadre 2010]
Ki in Chlamydomonas reinhardtii: 0.038 mM for haloxydine (pH 8.5, 28°C) [Sadre 2010]
KM in Chlamydomonas reinhardtii: 0.025 mM for (2E,6E)-farnesyl diphosphate (pH 8.5, 28°C) [Sadre 2010]; 0.04 mM for homogentisate (pH 8.5, 28°C) [Sadre 2010]
Function in Chlamydomonas reinhardtii: physiological function (the enzyme is involved in biosynthesis pathway of plastoquinol-9) [Sadre 2006]; metabolism (the enzyme is involved in plastoquinone 9 biosynthesis) [Liu 2016]
Localisation in Chlamydomonas reinhardtii: membrane [Sadre 2010]; chloroplast [Liu 2016]
pH optimum in Chlamydomonas reinhardtii: 8.5 (assay at) [Sadre 2006]
Temperature optimum in Chlamydomonas reinhardtii: 28 °C (assay at) [Sadre 2006]
Cloning in Chlamydomonas reinhardtii: expression in Escherichia coli [Sadre 2006]
Names used in Chlamydomonas reinhardtii: CrHST [Sadre 2006]; HST [Sadre 2006, Liu 2016]; PDS2 [Sadre 2006]; VTE2 [Sadre 2010]

Protein in Spinacia oleracea: studied in [Sadre 2010]
Substrates and products in Spinacia oleracea: farnesyl diphosphate + homogentisate -> diphosphate + (3-(2E,6E)-farnesyl-2,5-dihydroxyphenyl)acetate (product: no decarboxylation of product, 95% of the total prenylated reaction products formed are carboxylic acids) [Sadre 2010]; geranyl diphosphate + homogentisate -> diphosphate + (3-geranyl-2,5-dihydroxyphenyl)acetate (product: no decarboxylation of product, 95% of the total prenylated reaction products formed are carboxylic acids) [Sadre 2010]; geranylgeranyl diphosphate + homogentisate -> diphosphate + (3-geranylgeranyl-2,5-dihydroxyphenyl)acetate (product: no decarboxylation of product, 95% of the total prenylated reaction products formed are carboxylic acids) [Sadre 2010]; enzyme uses not only solanesyl diphosphate but also short chain prenyl diphosphates of 10-20 carbon atoms as prenyl donors. With these donors, prenyl transfer is largely decoupled from decarboxylation, and thus the major products are 6-prenyl-1,4-benzoquinol-2-methylcarboxylates rather than 2-methyl-6-prenyl-1,4-benzoquinols. The 6-prenyl-1,4-benzoquinol-2-methylcarboxylates are not substrates for homogentisate prenyl transferase-catalyzed decarboxylation, and the enzyme kinetics associated with forming these products appears quite distinct from those for 2-methyl-6-prenyl-1,4-benzoquinol formation. A model for mechanism is as follows: prenyl diphosphate binds to homogentisate prenyl transferase to form at least two alternative complexes that go on to react differently with homogentisate and prenylate it either with or without it first being decarboxylated. It is supposed that solanesyl diphosphate binds tightly and preferentially in the mode that compels prenylation with decarboxylation [Sadre 2010]; solanesyl diphosphate + homogentisate -> diphosphate + 2-methyl-6-all-trans-nonaprenylbenzene-1,4-diol + CO2 [Sadre 2010]
Inhibitors (-) in Spinacia oleracea: haloxydine (almost complete inhibition at 0.5 mM. Haloxydine inhibition is uncompetitive with respect to farnsyl diphosphate and either mixed or competitive with respect to homogentisate) [Sadre 2010]

Protein in Chlamydomonas reinhardtii CC-1690: HST (A1JHN0) [Sadre 2006]
Natural substrates and products in Chlamydomonas reinhardtii CC-1690: all-trans-nonaprenyl diphosphate + homogentisate -> diphosphate + 2-methyl-6-all-trans-nonaprenylbenzene-1,4-diol + CO2 (the enzyme is involved in biosynthesis pathway of plastoquinol-9) [Sadre 2006]
Substrates and products in Chlamydomonas reinhardtii CC-1690: all-trans-nonaprenyl diphosphate + homogentisate -> diphosphate + 2-methyl-6-all-trans-nonaprenylbenzene-1,4-diol + CO2 (highest activity with solanesyl diphosphate, hardly active with phytyl diphosphat; product: 2-methyl-6-all-trans-nonaprenylbenzene-1,4-diol i.e. 2-methyl-6-solanesylbenzene-1,4-diol) [Sadre 2006]

References:
[Sadre 2006] Sadre, R.; Gruber, J.; Frentzen, M. Characterization of homogentisate prenyltransferases involved in plastoquinone-9 and tocochromanol biosynthesis (2006), FEBS Lett., 580, 5357-5362.
[Sadre 2010] Sadre, R.; Frentzen, M.; Saeed, M.; Hawkes, T. Catalytic reactions of the homogentisate prenyl transferase involved in plastoquinone-9 biosynthesis (2010), J. Biol. Chem., 285, 18191-18198.
[Tian 2007] Tian, L.; DellaPenna, D.; Dixon, R.A. The pds2 mutation is a lesion in the Arabidopsis homogentisate solanesyltransferase gene involved in plastoquinone biosynthesis (2007), Planta, 226, 1067-73.
[Chao 2014] Chao, Y.; Kang, J.; Zhang, T.; Yang, Q.; Gruber, M.Y;, Sun, Y. Disruption of the homogentisate solanesyltransferase gene results in albino and dwarf phenotypes and root, trichome and stomata defects in Arabidopsis thaliana (2014), PLoS One, 9, e94031.
[Liu 2016] Liu, M.; Lu, S. Plastoquinone and ubiquinone in plants Biosynthesis, physiological function and metabolic engineering (2016), Front. Plant Sci., 7, 1898 .
[Shino 2018] Shino, M.; Hamada, T.; Shigematsu, Y.; Hirase, K.; Banba, S. Action mechanism of bleaching herbicide cyclopyrimorate, a novel homogentisate solanesyltransferase inhibitor (2018), J. Pestic. Sci., 43, 233-239 .
[Shino 2019] Shino, M.; Hamada, T.; Shigematsu, Y.; Banba, S. In vivo and in vitro evidence for the inhibition of homogentisate solanesyltransferase by cyclopyrimorate (2019), Pest Manag. Sci., 76, 3389-3394 .